MNXR154308: Acyl-CoA: diacylglycerol acyltransferase (18:1(9Z)/20:5(5Z,8Z,11Z,14Z,17Z)/20:5(5Z,8Z,11Z,14Z,17Z))

Reaction: 1,2-Diacyl-sn-glycerol(18:1(9Z)/20:5(5Z,8Z,11Z,14Z,17Z)) (MNXM1091549) + (5Z,8Z,11Z,14Z,17Z)-eicosapentaenoyl-CoA (MNXM1105681) = Triacylglycerol (18:1(9Z)/20:5(5Z,8Z,11Z,14Z,17Z)/20:5(5Z,8Z,11Z,14Z,17Z)) (MNXM1094218) + CoA (MNXM727276)
Not balanced or not checked.
Compounds:
- 1,2-Diacyl-sn-glycerol(18:1(9Z)/20:5(5Z,8Z,11Z,14Z,17Z)) (MNXM1091549; biggM:12dgr1819Z205n3)
- (5Z,8Z,11Z,14Z,17Z)-eicosapentaenoyl-CoA (MNXM1105681; chebi:73862), C41H60N7O17P3S, charge -4, SMILES CC/C=C\C/C=C\C/C=C\C/C=C\C/C=C\CCCC(=O)SCCNC(=O)CCNC(=O)[C@H](O)C(C)(C)COP(=O)([O-])OP(=O)([O-])OC[C@H]1O[C@@H](N2C=NC3=C2N=CN=C3N)[C@H](O)[C@@H]1OP(=O)([O-])[O-]
- Triacylglycerol (18:1(9Z)/20:5(5Z,8Z,11Z,14Z,17Z)/20:5(5Z,8Z,11Z,14Z,17Z)) (MNXM1094218; biggM:tag1819Z205n3205n3)
- CoA (MNXM727276; chebi:57287), C21H32N7O16P3S, charge -4, SMILES CC(C)(COP(=O)([O-])OP(=O)([O-])OC[C@H]1O[C@@H](N2C=NC3=C2N=CN=C3N)[C@H](O)[C@@H]1OP(=O)([O-])[O-])[C@@H](O)C(=O)NCCC(=O)NCCS

The same reaction in each source database:
- BiGG ACOADAGAT_OLE_EPA_EPA_c (Acyl-CoA: diacylglycerol acyltransferase (18:1(9Z)/20:5(5Z,8Z,11Z,14Z,17Z)/20:5(5Z,8Z,11Z,14Z,17Z))): Coenzyme A + Triacylglycerol (18:1(9Z)/20:5(5Z,8Z,11Z,14Z,17Z)/20:5(5Z,8Z,11Z,14Z,17Z)) = Timnodonyl coenzyme A + 1,2-Diacyl-sn-glycerol(18:1(9Z)/20:5(5Z,8Z,11Z,14Z,17Z))
